Relations of Homo sapiens LPIN3 in Comparative Toxicogenomics Database, through Pathway Commons
Pathway Commons computed the links between genes from records about chemicals. Many just mean that two genes share a chemical or a treatment in the cited papers.

LPIN3 is affected by CGP 52608 [PMID 28238834]; FR900359 [PMID 37730182]; GW 4064 [PMID 30611723]; N(alpha)-methyl-L-tryptophan [PMID 31054353]; aristolochic acid A [PMID 33212167]; benzo[a]pyrene [PMID 27901495]; bisphenol A [PMID 31601247]; caffeine [PMID 35688186]; cisplatin [PMID 27392435]; coumarin [PMID 35688186]; cyclosporin A [PMID 27989131]; doxorubicin [PMID 29803840]; farnesol [PMID 30611723]; fulvestrant [PMID 31601247]; hydralazine [PMID 17183730]; leflunomide [PMID 28988120]; niclosamide [PMID 36318118]; oleic acid [PMID 30611723]; paracetamol [PMID 29067470, 33387578]; perfluorononanoic acid [PMID 32588087]; sodium arsenite [PMID 28589171]; sunitinib [PMID 31533062]; valproic acid [PMID 17183730].
LPIN3 is in a complex with RORA.